# ATP-binding cassette, subfamily G (WHITE), member 5 (sterolin 1)
KEGG ortholog K05683
Symbol: ABCG5

Pathways
- ABC transporters (map02010)
- Fat digestion and absorption (map04975)
- Bile secretion (map04976)
- Cholesterol metabolism (map04979)

Diseases
- Sitosterolemia (H00152)
- Macrothrombocytopenia (H01740)
- Atherosclerosis (H02505)

Functional classification
- KEGG Orthology (KO) > Brite Hierarchies > Protein families: signaling and cellular processes > Transporters
- Transporters > ABC transporters, eukaryotic type > ABCG (White) subfamily > ABCG5, 8 subgroups

Genes in model organisms
- Homo sapiens (human): ABCG5
- Mus musculus (house mouse): Abcg5
- Drosophila melanogaster (fruit fly): CG11069
- Rattus norvegicus (rat): Abcg5
- Danio rerio (zebrafish): abcg5

Cross-references
- TC: 3.A.1.204

References
- Berge KE et al. Accumulation of dietary cholesterol in sitosterolemia caused by mutations in adjacent ABC transporters. Science 290:1771-5 (2000) doi:10.1126/science.290.5497.1771
